RHEA:82919: a thioester + H2O = a thiol + a carboxylate + H(+)

Left side:
- a thioester [thioester]: CHEBI:51277; formula COSR2, charge 0; SMILES [1*]C(=O)S[2*]
- H2O [water]: CHEBI:15377; formula H2O, charge 0; SMILES O
Right side:
- a thiol [thiol]: CHEBI:29256; formula HSR, charge 0; SMILES *S
- a carboxylate [carboxylic acid anion]: CHEBI:29067; formula CO2R, charge -1; SMILES [1*]C(=O)[O-]
- H(+) [hydron]: CHEBI:15378; formula H, charge 1; SMILES [H+]
Reaction SMILES (left to right): [1*]C(=O)S[2*].[H]O[H]>>*S.[1*]C(=O)[O-].[H+]
Status: approved, chemically balanced.
General form of 8 reaction(s):
- dihydromonacolin L-[lovastatin nonaketide synthase] + H2O = holo-[lovastatin nonaketide synthase] + dihydromonacolin L carboxylate + H(+) (RHEA:11592)
- acetyl-[citrate lyase ACP] + H2O = holo-[citrate lyase ACP] + acetate + H(+) (RHEA:13657)
- S-hexadecanoyl-L-cysteinyl-[protein] + H2O = L-cysteinyl-[protein] + hexadecanoate + H(+) (RHEA:19233)
- an S-acylglutathione + H2O = a carboxylate + glutathione + H(+) (RHEA:22708)
- a fatty acyl-[ACP] + H2O = a fatty acid + holo-[ACP] + H(+) (RHEA:44596)
- an acyl-CoA + H2O = a carboxylate + CoA + H(+) (RHEA:70423)
- S-hexadecanoyl-N-acetylcysteamine + H2O = N-acetylcysteamine + hexadecanoate + H(+) (RHEA:84099)
- S-hexadecanoyl-N-acetylcysteine methyl ester + H2O = N-acetylcysteine methyl ester + hexadecanoate + H(+) (RHEA:84103)

Enzymes curated in Swiss-Prot (3 proteins, 3 organisms):
- Bos taurus (Bovine): PNKD, Probable thioesterase PNKD (A7YY46; by similarity)
- Homo sapiens (Human): PNKD, Probable thioesterase PNKD (Q8N490; curator inference; PMID:21487022)
- Mus musculus (Mouse): Pnkd, Probable thioesterase PNKD (Q69ZP3; by similarity)
